Pectin degradation in Escherichia coli O6:K15:H31 (strain 536 / UPEC)

Class: Glycan metabolism

Sub-pathway: 2-dehydro-3-deoxy-D-gluconate from pectin
Step 4 of 5: 4-deoxy-L-threo-5-hexosulose-uronate ketol-isomerase, gene kduI (ECP_2856), UniProt Q0TDY9, EC 5.3.1.17
  5-dehydro-4-deoxy-D-glucuronate = 3-deoxy-D-glycero-2,5-hexodiulosonate [RHEA:23896]
  Cofactors: Zn(2+)
  Function: Catalyzes the isomerization of 5-dehydro-4-deoxy-D-glucuronate to 3-deoxy-D-glycero-2,5-hexodiulosonate.
  Evidence for the pathway: by sequence model
